Receptor: FAS
Organism: Homo sapiens
Protein name: Tumor necrosis factor receptor superfamily member 6

Ligands in cell-cell communication lists:
1. FASLG (Tumor necrosis factor ligand superfamily member 6): listed by Baccin 2019 (via LIANA), CellCall (via LIANA), CellChatDB (via LIANA), CellChatDB v2, CellPhoneDB (via LIANA), CellPhoneDB v5, CellTalkDB, Cellinker (via LIANA), ConnectomeDB2025, Guide to Pharmacology (via LIANA), HPMR (via LIANA), ICELLNET (via LIANA), ICELLNET v2, Kirouac 2010 (via LIANA), LIANA consensus, LRdb, NicheNet v1, NicheNet v2, OmniPath ligrecextra, Pavlicev 2017, Qiao 2014, Ramilowski 2015, connectomeDB2020, iTALK; FASLG signalling; secreted signaling; KEGG: hsa04060; Signaling by Tumor necrosis factor; ligand-receptor; Cytokine: TNF; plasma membrane; secreted ligand; literature supported; stimulation; PMID 11239407, 9126929, 9228058, 12887920, 25241761, 21803845, 15659383, 9039262, 1713127, 12753742, 14965271, 7505205, 24025841, 15725726, 8521815, 17145710, 1375228
2. TNFSF13 (Tumor necrosis factor ligand superfamily member 13): listed by Baccin 2019 (via LIANA), CellPhoneDB (via LIANA), CellTalkDB, Cellinker (via LIANA), ConnectomeDB2025, EMBRACE (via LIANA), LIANA consensus, LRdb, NicheNet v1, NicheNet v2, OmniPath ligrecextra, Qiao 2014, Ramilowski 2015, connectomeDB2020, iTALK; plasma membrane; secreted ligand; literature supported; predicted; PMID 10706119
3. TNF (Tumor necrosis factor): listed by CellPhoneDB (via LIANA), CellTalkDB, Kirouac 2010 (via LIANA), LIANA consensus, NicheNet v1, OmniPath ligrecextra, Qiao 2014; predicted; PMID 32103204
4. CALM1 (Calmodulin-1): listed by CellTalkDB, LIANA consensus, LRdb, NicheNet v1, OmniPath ligrecextra, iTALK; predicted; PMID 23760276, 14594800, 17145710
5. FADD (FAS-associated death domain protein): listed by CellTalkDB, Cellinker (via LIANA), LIANA consensus, LRdb; PMID 19118384
6. AIMP1 (Aminoacyl tRNA synthase complex-interacting multifunctional protein 1): listed by NicheNet v1; predicted
7. ANXA1 (Annexin A1): listed by NicheNet v1; predicted
8. ARF1 (ADP-ribosylation factor 1): listed by NicheNet v1; predicted
9. CALR (Calreticulin): listed by NicheNet v1; predicted
10. CASP8 (Caspase-8): listed by Cellinker (via LIANA)
11. DSG2 (Desmoglein-2): listed by NicheNet v1; predicted
12. FAT1 (Protocadherin Fat 1): listed by NicheNet v1; predicted
13. Fas ligand (FASL / TNF superfamily member 6): listed by Kirouac 2010
14. GSTP1 (Glutathione S-transferase P): listed by NicheNet v1; predicted
15. HDGF (Hepatoma-derived growth factor): listed by NicheNet v1; predicted
16. HMGB1 (High mobility group protein B1): listed by NicheNet v1; predicted
17. HMGB2 (High mobility group protein B2): listed by NicheNet v1; predicted
18. LAMA1 (Laminin subunit alpha-1): listed by NicheNet v1; predicted
19. LAMB1 (Laminin subunit beta-1): listed by NicheNet v1; predicted
20. LGALS3 (Galectin-3): listed by NicheNet v1; predicted
21. MET (Hepatocyte growth factor receptor): listed by Cellinker (via LIANA)
22. UTS2 (Urotensin-2): listed by NicheNet v1; predicted
23. VCAM1 (Vascular cell adhesion protein 1): listed by NicheNet v1; predicted